Automatic matches of the figure's words to Homo sapiens gene names (unchecked): MSC, CXCL12, MTOR, CXCR4, CD44
Automatic matches of the figure's words to Mus musculus gene names (unchecked): Msc, Cxcl12, Mtor, Cxcr4, Hif1a, Cd44

Caption: LSC interact and adhere to various niche cells (such as MSCs, osteoblasts, adipocytes, and endothelial cells) and various ECM molecules secreted by them. The interaction between LSC and BMM can activate many important signaling pathways, thereby regulating the biological function of LSC and remodeling BMM accordingly. (1) The CXCL12/CXCR4 axis plays a key role in LSC maintenance and can activate multiple signaling pathways, such as PI3K/AKT/mTOR, to regulate the survival and proliferation of LSC []; (2) The interaction between VLA4 from LSC cells and fibronectin (FN) from MSCs activates the PI3K/AKT/BCL2 pathway, allowing LSCs to be resistant to cytotoxic drugs []; (3) The binding of E-selectin to CD44 activates the Wnt [] and PI3K/AKT/NF-κB signaling pathway [], and promotes LSC survival; (4) The binding of Jagged to Notch activates the Notch signaling pathway, and the intracellular domain NICD of Notch is then released and translocated into the nucleus to activate the transcription of related genes []; (5) Hypoxia can promote the HIF-1α-VEGF signaling pathway and angiogenesis. In addition, NF-κB can promote the production of MMPs and VEGF, which in turn accelerates angiogenesis []; (6) LSC-secreted exosomes can induce the expression of DKK1 in MSCs, a suppressor of normal hematopoiesis and osteogenesis, thereby leading to the loss of osteoblasts []. BCL-2 B-cell lymphoma 2; Fn fibronectin; MMPs matrix metalloproteinases; mTOR mammalian target of rapamycin; NF-κB nuclear transcription factor-κB; OPN osteopontin; VLA4 very late antigen 4; Wnt wingless-type protein.
Paper: The genesis and evolution of acute myeloid leukemia stem cells in the microenvironment: From biology to therapeutic targeting. Yongfeng Chen, et al. Cell Death Discov. 2022;8:397. PMC9513079, F2
Pathway figure: Interaction between LSC and BMM
